Model illustrating the influence of pheophorbide a homeostasis on JA signaling
Pheophorbide a May Regulate Jasmonate Signaling during Dark-Induced Senescence. Sylvain Aubry, et al. Plant Physiol. 2020 Feb;182(2):776-791. PMC6997679, F7

Model illustrating the influence of pheophorbide a homeostasis on JA signaling. The middle (wild type [WT]) shows the PAO/phyllobilin pathway under normal senescence conditions, leading to the complete degradation of chl to vacuole-localized phyllobilins. Left and right show modulation of catabolite homeostasis caused by mutations of either nye1-1 or pph-1 (left) or pao1 (right), and the respective observed downstream modulation of the JA response (dashed arrows). Arrow sizes schematically represent relative flux (metabolite) and response (JA signaling) intensities. Among the few genes differentially expressed in nye1-1 and pph-1, jasmonate-ZIM domain genes were downregulated compared to wild type. On the other hand, in pao1, JA biosynthesis and signaling genes as well as some JA bioactive derivatives were induced. DNCC, dioxobilin-type nonfluorescent chlorophyll catabolite; NCC, nonfluorescent chlorophyll catabolite; pFCC, primary fluorescent chlorophyll catabolite.

Candidate Homo sapiens genes, from OCR of the figure and alias matching: BMPR2, ENO1
